Regulon: ModE2 regulon
Species: Burkholderia sp. 383
Database: RegPrecise 3
Biological process: Molybdopterin biosynthesis
Effector: Molybdate
Regulator family: ModE
Regulator locus tag: Bcep18194_B2794
Regulog: ModE2 - Burkholderia
Regulator type: Transcription factor
Size: 4 genes in 2 operons
Method: comparative genomics reconstruction; positions are relative to the first gene's start codon

Regulated operons:
Operon mopI-nifQ
  Site: CGTTATCACCTTCAGTACATAACG at -180 (score 5.9)
  mopI (Bcep18194_C7726): Molybdopterin-binding protein
  nifQ (Bcep18194_C7727): Nitrogenase FeMo-cofactor synthesis molybdenum delivery protein NifQ
Operon Bxe_B1193-modE2
  Site: CGTAATATACCCGTCGATACAACG at -62 (score 5.7)
  Bxe_B1193 (Bcep18194_B2795): Conserved hypothetical protein
  modE2 (Bcep18194_B2794): Molybdate-responsive transcriptional regulator ModE2, ModE family
